Pathway figure: Main aspects of folate receptor signaling and C1 metabolism discussed during the meeting
Paper: Folate receptors and transporters: biological role and diagnostic/therapeutic targets in cancer and other diseases. Barbara Frigerio, et al. J Exp Clin Cancer Res. 2019;38:125. PMC6417013, F1
Automatic matches of the figure's words to Homo sapiens gene names (unchecked): MTHFR, SHMT1, SHMT2, MTHFD2, STAT3

Caption: Main aspects of folate receptor signaling and C1 metabolism discussed during the meeting. Three types of folate transporters/receptors are known to exist in humans to facilitate the uptake of folate: Folate Receptors (FRs), Reduced Folate Carrier (RFC) and Proton-Coupled Folate Transporter (PCFT) []. Left side: Folate binding to FRs can induce STAT3 activation via a GP130 co-receptor mediated JAK-dependent process. Folate can also bind FRs undergoing endocytosis and upon released FRs are set free to act like transcription factors []. Right side: Folate, through an interlinked set of mitochondrial and cytosolic reactions, support the C1 metabolism and the main pathway reactions are depicted [, ]. THF: tetrahydrofolate; MTHFR, methylenetetrahydrofolate reductase; SHMT1/2, serine hydroxymethyl transferase in cytosol (1) and mitochondrial (2); MTHFD1, methylenetetrahydrofolate dehydrogenase 1; MTHFD2, methylenetetrahydrofolate dehydrogenase 2; 10-f-THF: 10-formyl- tetrahydrofolate; GARFTase: glycinamide ribonucleotide formyltransferase; AICARFTase: 5-aminoimidazole-4-carboxamide ribonucleotide formyltransferase
